Relations of Homo sapiens IP6K2 in PhosphoSitePlus, through Pathway Commons

IP6K2 has its phosphorylation controlled by CSNK2A1 [PMID 17379600, 21262846, 23749302].